Collagen type II trimer
Organism: Mus musculus
Complex Portal accession: CPX-2957
Also called: Type II collagen
Assembly: Homotrimer

The major component of cartilage.

Properties: Triple-helices consisting of about 1000 amino acids per chain forming a coiled coil structure. Each polypeptide forms a left-handed helix in which every third residue, glycine, comes into the center of the superhelix. The hydroxylysyl residues are highly 0-glycosylated. Propeptides (telopeptides) at both ends of the molecular precursor undergo highly complex fibrillogenesis.

Gene Ontology: collagen type II trimer (GO:0005585); extracellular matrix structural constituent conferring tensile strength (GO:0030020); extracellular matrix structural constituent (GO:0005201); collagen fibril organization (GO:0030199)

Components:
1. Col2a1 (Collagen alpha-1(II) chain, UniProt P28481), 3 copies

Evidence: physical interaction evidence used in manual assertion (ECO:0000353); intact:EBI-6256953
References: PMID 1916105, PMID 17876790